MNXR116831: RXN-11284.c

Reaction: diphosphate + (1S,5S)-alpha-pinene = neryl diphosphate
Mass and charge balanced.
Compounds:
- diphosphate (MNXM11; chebi:33019), HO7P2, charge -3, SMILES [H]OP(=O)([O-])OP(=O)([O-])[O-]
- (1S,5S)-alpha-pinene (MNXM1364659; chebi:28660), C10H16, charge 0, SMILES CC1=CC[C@H]2C[C@@H]1C2(C)C
- neryl diphosphate (MNXM1580; chebi:57665), C10H17O7P2, charge -3, SMILES CC(C)=CCC/C(C)=C\COP(=O)([O-])OP(=O)([O-])[O-]

The same reaction in each source database:
- MetaCyc RXN-11284: neryl diphosphate => (-)-alpha-pinene + diphosphate
- ModelSEED rxn21608 (RXN-11284.c): Neryl diphosphate = PPi + H+ + alpha-Pinene
